RND2: pathway-derived functional interactions
Reactome functional interaction network. Organism: Homo sapiens.

- RND2 is acted on by [catalysis] ARHGAP10, ARHGAP26.
- RND2 is functionally linked, without direction, to [same complex, shared input] ARHGAP5, FNBP1, FRS2, FRS3, KCTD13, PLXND1, PRAG1, TNFAIP1, UBXN11.